Ondelopran hydrochloride (USAN)
KEGG drug D10144
Also called: Odelepran hydrochloride

Properties:
Formula: C20H24FN3O3. HCl
Exact mass: 409.1568
Mol weight: 409.88

Efficacy:
Antialcohol dependence

Classification:
Anatomical Therapeutic Chemical (ATC) classification > N NERVOUS SYSTEM > N07 OTHER NERVOUS SYSTEM DRUGS > N07B DRUGS USED IN ADDICTIVE DISORDERS > N07BB Drugs used in alcohol dependence > N07BB06 Ondelopran

Comment:
Treatment of alcohol dependence
ATC code: N07BB06
Chemical structure group: DG01756

Cross-references:
CAS: 1179819-25-0
PubChem: 135626862
LigandBox: D10144
